Curated chemical-gene interactions, Comparative Toxicogenomics Database
Organism: organism not stated

The compound binds to protein:
- AR (PMID 25349334)

Effects on cell and tissue processes:
- the compound results in increased apoptotic process, in Ovary (PMID 19211805)
- the compound results in increased positive regulation of intracellular estrogen receptor signaling pathway (PMID 30192161)

Compound: Clomiphene (MeSH D002996)
